One subsystem of OptFlux repository model iCAC490, a genome-scale metabolic model of Clostridium acetobutylicum ATCC 824: 15 reactions and 1 gene.

reaction | equation | compartment | EC | gene rule | PMID
Urea amidohydrolase | H2O + 1.97 H+ + Urea → CO2 + 2 NH3 | cytoplasm | 3.5.1.5 | Unassigned | -
Adenosine 3',5'-bisphosphate 3'-phosphohydrolase | H2O + Adenosine 3',5'-bisphosphate + 0.4 H+ → Orthophosphate + AMP | cytoplasm | 3.1.3.7 | Unassigned | -
polyribonucleotide:phosphate adenylyltransferase | 0.25 ADP + 0.25 UDP + 0.25 GDP + 0.25 CDP → Orthophosphate + RNA | cytoplasm | - | Unassigned | -
acceptor:3,3',5'-triiodo-L-thyronine oxidoreductase (iodinating) | 40 H2O + 40 ATP + 3.1 Protein + 0.06 DNA + 4e-05 Lipoteichoic acid + 0.092 Cell Wall + 0.251 Fatty acids + 0.00102 Generic lipid content + 0.001 Granulose + 0.557 Pool Solutes + 0.238 RNA → 40 ADP + 40 Orthophosphate + Biomass | cytoplasm | - | Unassigned | -
2',4,4',6'-tetrahydroxychalcone:oxygen oxidoreductase | 0.041 L-Glutamate + 0.0596 Glycine + 0.0635 L-Alanine + 0.0743 L-Lysine + 0.0575 L-Aspartate + 0.0345 L-Arginine + 0.0641 L-Glutamine + 0.0605 L-Serine + 0.0261 L-Methionine + 0.0129 L-Tryptophan + 0.0443 L-Phenylalanine + 0.0385 L-Tyrosine + 0.00619 L-Cysteine + 0.0902 L-Leucine + 0.023 L-Histidine + 0.0318 L-Proline + 0.0559 L-Asparagine + 0.00735 Thymine + 0.0663 L-Valine + 0.0572 L-Threonine + 0.0849 L-Isoleucine → Protein | cytoplasm | - | Unassigned | -
2',3,4,4',6'-pentahydroxychalcone:oxygen oxidoreductase | 0.336 dATP + 0.336 dGTP + 0.164 dCTP + 0.164 dTTP → Diphosphate + DNA | cytoplasm | - | Unassigned | -
acetyl-phosphate ammonia:thioredoxin disulfide | 0.25 ATP + 0.25 GTP + 0.25 CTP + 0.25 UTP → Diphosphate + RNA | cytoplasm | - | Unassigned | -
acetyl-phosphate methylamine:thioredoxin disulfide | 0.000201 ATP + 0.0036 NAD+ + 8.29e-05 NADH + 0.000617 NADPH + 0.000219 NADP+ + 0.25 Orthophosphate + 0.001 CoA + 0.000168 FAD + 8.3e-05 Acetyl-CoA + 0.132 L-Glutamate + 0.119 D-Glucose + 0.01 Glycine + 0.029 L-Alanine + 0.01 L-Lysine + 0.15 L-Aspartate + 0.0072 L-Arginine + 0.002 L-Glutamine + 0.019 L-Serine + 0.0056 L-Methionine + 0.001 L-Phenylalanine + 0.0056 L-Leucine + 0.004 L-Histidine + 0.03 L-Proline + 0.0004 Thymine + 0.004 L-Valine + 0.003 L-Threonine + 0.0251 L-Citrulline + 0.012 L-Isoleucine → Pool Solutes | cytoplasm | - | Unassigned | -
acetyl-phosphate trimethylamine:thioredoxin disulfide | 0.497 Phosphatidylglycerol (didodecanoyl, n-C12:0) + 0.207 1,2-Diacyl-sn-glycerol + 0.083 Menaquinone + 0.0125 3-D-Glucosyl-1,2-diacylglycerol + 0.0623 3-Phosphatidyl-1'-(3'-O-L-lysyl)glycerol + 0.0622 cardiolipin (tetradodecanoyl, n-C12:0) + 0.0747 Diglucosyl-diacylglycerol → Generic lipid content | cytoplasm | - | Unassigned | -
L-arogenate:2-oxoglutarate aminotransferase | H2O + Diphosphate → 2 Orthophosphate + 0.4 H+ | cytoplasm | - | Unassigned | -
choloyl-CoA hydrolase | UDP-N-acetyl-D-glucosamine + CDP-glycerol ⇌ Wall Teichoic acid | cytoplasm | - | Unassigned | -
selenite:reduced acceptor oxidoreductase | 0.95 Crosslinked peptideglycan + 0.05 Wall Teichoic acid → Cell Wall | cytoplasm | - | Unassigned | -
5'-ribonucleotide phosphohydrolase | D-Alanine + Phosphatidylglycerol (didodecanoyl, n-C12:0) + Glycerophosphoglycoglycerolipid ⇌ Lipoteichoic acid | cytoplasm | - | Unassigned | -
3',5'-dihydroxyflavanone,NADPH:oxygen oxidoreductase | Hexadecanoic acid → Fatty acids | cytoplasm | - | Unassigned | -
isoflavone,NADPH:oxygen oxidoreductase (2'-hydroxylating) | 1000 ADP-glucose → 1000 ADP + Granulose | cytoplasm | - | Unassigned | -

Subsystem: Biomass synthesis and maintenance